LysR family transcriptional regulator, cys regulon transcriptional activator
KEGG ortholog K13635
Symbol: cbl

Functional classification:
* KEGG Orthology (KO) > Brite Hierarchies > Protein families: genetic information processing > Transcription factors
* Transcription factors > Prokaryotic type > Helix-turn-helix > LysR family

Genes in model organisms:
* Escherichia coli K-12 MG1655: cbl

Cross-references:
* COG: COG0583

References:
* Kertesz MA. Bacterial transporters for sulfate and organosulfur compounds. Res Microbiol 152:279-90 (2001) PMID:11421275
* Cadieux N et al. Observations on the calcium dependence and reversibility of cobalamin transport across the outer membrane of Escherichia coli. J Biol Chem 282:34921-8 (2007) PMID:17908684
